Mechanisms associated with accelerated sarcopenia due to disease conditions and behaviors
Models of Accelerated Sarcopenia: Critical Pieces for Solving the Puzzle of Age-Related Muscle Atrophy. Thomas W. Buford, et al. Ageing Res Rev. ;9(4):369-383. PMC3788572, F2

Mechanisms associated with accelerated sarcopenia due to disease conditions and behaviors. Although aging contributes to the presence of these atrophy-related mechanisms, these behaviors and diseases enhance their activity. The figure is interpreted directionally from outer to inner rings (light to dark grey) ultimately leading to myocyte and myofibrillar protein loss. Plus signs (+) indicate upregulation and negative signs (-) equate to downregulation of a specific pathway. The figure represents a step-down approach to how certain disease conditions and behaviors can modulate four of the major mechanistic pathways involved in sarcopenia: apoptosis, proteolysis, regeneration and protein synthesis. This figure is not intended to be exhaustive or detailed (i.e. a signaling pathway) and thus it may be prone to misrepresentation because of the complexity of interactions involved with multidimensional conditions. However, the model is drawn to illustrate the interactions that serve to feed the major pathways that accelerate sarcopenia. These interactions include, but are not limited to changes in: pro-inflammatory cytokines, anabolic hormones, denervation, mitochondrial function and tissue blood perfusion. Some pathways have feed-forward properties where disease etiology exacerbates the condition (e.g. denervation worsens muscle perfusion in PAD). PAD: Peripheral Arterial Disease, CKD: Chronic Kidney Disease.
